Adrenal glands
Organism: Homo sapiens
Source: PanglaoDB, organ

Members (25):
1. AGRP, CACNA1D, CHGA, DOC2B, GJD2, IGF2, NCS1, NPY, NTRK1, P2RY1, PIK3C2A, PLAT, PLD1, PLD2, PNMT, RAPGEF2, SERPINE1, SLC12A2, SLC18A1, SLC18A2, SLC26A4, SNAP25, SNAPIN, STX1A, UNC13A